EC 3.2.1.3: glucan 1,4-alpha-glucosidase (BRENDA) (part 15 of 16)

Protein in Myrothecium sp.: studied in [Ali 1994]
Substrates and products in Myrothecium sp.: amylose + H2O -> glucose + ? [Ali 1994]; maltose + H2O -> 2 glucose [Ali 1994]; maltotriose + H2O -> maltose + glucose [Ali 1994]; starch + H2O -> glucose + ? [Ali 1994]
Inhibitors (-) in Myrothecium sp.: Hg2+ (potent inhibitor for glucoamylase I and II) [Ali 1994]
Specific activity in Myrothecium sp.: 250 µmol/min/mg [Ali 1994]
Source tissue in Myrothecium sp.: culture filtrate [Ali 1994]
Post-translational modification in Myrothecium sp.: glycoprotein (glucoamylase I and II) [Ali 1994]
Subunits in Myrothecium sp.: x * 72000, glucoamylase I, SDS-PAGE [Ali 1994]; x * 96000, glucoamylase II, SDS-PAGE [Ali 1994]
Molecular weight in Myrothecium sp.: 72000 Da (x * 72000, glucoamylase I, SDS-PAGE) [Ali 1994]; 96000 Da (x * 96000, glucoamylase II, SDS-PAGE) [Ali 1994]
pH optimum in Myrothecium sp.: 4 (glucoamylase I and II) [Ali 1994]
Temperature optimum in Myrothecium sp.: 70 °C (glucoamylase I and II) [Ali 1994]
pH stability in Myrothecium sp.: 3-6 (glucoamylase I and II, stable) [Ali 1994]
Thermal stability in Myrothecium sp.: 40-70 °C (30 min, glucoamylase I and II, stable) [Ali 1994]
Purification in Myrothecium sp.: glucoamylase I and II [Ali 1994]

Protein in Thermothelomyces thermophilus: gla1 (G2QPS0) [Volkov 2015]
Substrates and products in Thermothelomyces thermophilus: amylopectin + H2O -> ? [Volkov 2015]; amylose + H2O -> D-glucose + ? [Volkov 2015]; maltose + H2O -> 2 D-glucose [Volkov 2015]; no substrate: 4-nitrophenyl alpha-D-glucopyranoside [Volkov 2015]; starch + H2O -> D-glucose + ? [Volkov 2015]
Specific activity in Thermothelomyces thermophilus: 5.2 µmol/min/mg (substrate maltose, pH 4.7, 40°C) [Volkov 2015]; 7.8 µmol/min/mg (substrate amylose, pH 4.7, 58°C) [Volkov 2015]; 9.5 µmol/min/mg (substrate amylopectin, pH 4.7, 58°C) [Volkov 2015]; 25 µmol/min/mg (substrate starch, pH 4.7, 30°C) [Volkov 2015]
Subunits in Thermothelomyces thermophilus: x * 88000, SDS-PAGE, x * 65989, calculated [Volkov 2015]
pH optimum in Thermothelomyces thermophilus: 5.5 [Volkov 2015]
pH range in Thermothelomyces thermophilus: 4.7 (90% of maximum activity) [Volkov 2015]
pI in Thermothelomyces thermophilus: 3.8 (calculated) [Volkov 2015]; 5.1 (isoelectric focusing) [Volkov 2015]
Crystal structure in Thermothelomyces thermophilus: modeling of structure based on PDB entry 2vn7 [Volkov 2015]
Names used in Thermothelomyces thermophilus: Gla1 [Volkov 2015]

Protein in Tetracladium sp.: studied in [Carrasco 2017]
Substrates and products in Tetracladium sp.: starch + H2O -> ? (soluble starch) [Carrasco 2017]
Metals and ions in Tetracladium sp.: the enzyme does not depend on Ca2+ for its hydrolytic activity [Carrasco 2017]
KM in Tetracladium sp.: 4.5 g/l with soluble starch [Carrasco 2017]
kcat in Tetracladium sp.: 0.75 s-1 for starch (soluble starch, pH 6.0, 30°C) [Carrasco 2017]
Function in Tetracladium sp.: enzyme structure modelling and comparison of the structural model of Tetracladium sp. glucoamylase with the solved structure of the Hypocrea jecorina glucoamylase [Carrasco 2017]
Localisation in Tetracladium sp.: extracellular (the enzyme is secreted) [Carrasco 2017]
Subunits in Tetracladium sp.: enzyme structure modelling and comparison of the structural model of Tetracladium sp. glucoamylase with the solved structure of the Hypocrea jecorina glucoamylase [Carrasco 2017]
pH optimum in Tetracladium sp.: 6 [Carrasco 2017]
Temperature optimum in Tetracladium sp.: 30 °C [Carrasco 2017]
Temperature range in Tetracladium sp.: glucoamylase secreted by Tetracladium sp. is a novel cold-adapted enzyme [Carrasco 2017]; 4-60 °C (at 22°C and 4°C, the enzyme shows 55% and 25% of its maximal activity, lower activity above 45°C, highest activity between 30°C and 45°C) [Carrasco 2017]
Thermal stability in Tetracladium sp.: 22-30 °C (purified enzyme, pH 6.0, 6-8 h, stable) [Carrasco 2017]; 40 °C (purified enzyme, pH 6.0, loss of 30% activity after 2 h, loss of 60% activity after 8 h) [Carrasco 2017]; 50 °C (purified enzyme, pH 6.0, 1 h, loss of 90% activity) [Carrasco 2017]
Cloning in Tetracladium sp.: DNA and amino acid sequence determination, analysis and comparisons [Carrasco 2017]
Names used in Tetracladium sp.: glucoamylase [Carrasco 2017]

Protein in Mucor rouxians: studied in [Norouzian 2005]
Reaction and mechanism in Mucor rouxians: (alpha-D-glucopyranosyl-(1-4))n-alpha-D-glucopyranose + H2O = (alpha-D-glucopyranosyl-(1-4))n-1-alpha-D-glucopyranose + beta-D-glucopyranose (cleavage of alpha-1,4-linkages is preferred to cleavage of alpha-1,6-linkages) [Norouzian 2005]
Natural substrates and products in Mucor rouxians: starch + H2O -> beta-D-glucose + ? (the starch binding domain of glucoamylase plays an active role in hydrolyzing raw starch and supports the enzyme adsorption to the cell wall where local increase of enzyme concentration may result in enhanced glucose flow to the cell) [Norouzian 2005]; starch + H2O -> starch + beta-D-glucose (the enzyme is required for degradation of raw starch) [Norouzian 2005]
Substrates and products in Mucor rouxians: starch + H2O -> beta-D-glucose + ? (the enzyme hydrolyzes alpha-1,4 glycosidic linkages in raw, sparsely soluble or soluble starches and related oligosaccharides with the inversion of the anomeric configuration to produce beta-glucose) [Norouzian 2005]; starch + H2O -> starch + beta-D-glucose [Norouzian 2005]
Localisation in Mucor rouxians: cell wall (the enzyme is adsorbed to the cell wall) [Norouzian 2005]; extracellular [Norouzian 2005]
Post-translational modification in Mucor rouxians: glycoprotein [Norouzian 2005]; glycoprotein (O-glycosylation) [Norouzian 2005]
Subunits in Mucor rouxians: the enzyme consists of a catalytic domain and a starch binding domain connected by an O-glycosylated peptide linker located at the N-terminus [Norouzian 2005]; fungal glucoamylases contain up to 7 subsites for substrate binding with highly varying affinity, the enzymes have two domains, namely a catalytic domain and a starch binding domain, the two domains are connected by an O-glycosylated polypeptide linker located at the N-terminus [Norouzian 2005]
Names used in Mucor rouxians: amyloglucosidase [Norouzian 2005]; GA [Norouzian 2005]; gamma-amylase [Norouzian 2005]; glucoamylase [Norouzian 2005]

Protein in Clostridium thermoamylolyticum: studied in [Morimoto 2004]
Substrates and products in Clostridium thermoamylolyticum: maltose + H2O -> beta-D-glucose + D-glucose [Morimoto 2004]
KM in Clostridium thermoamylolyticum: 5.4 mM for maltose (pH 4.5, 65°C, recombinant enzyme) [Morimoto 2004]
kcat in Clostridium thermoamylolyticum: 7.1 s-1 for maltose (pH 4.5, recombinant enzyme) [Morimoto 2004]
Specific activity in Clostridium thermoamylolyticum: 1.8 µmol/min/mg (purified recombinant enzyme) [Morimoto 2004]
Subunits in Clostridium thermoamylolyticum: x * 77000, recombinant enzyme, SDS-PAGE, x * 79920, amino acid sequence calculation [Morimoto 2004]
Molecular weight in Clostridium thermoamylolyticum: 77000 Da (x * 77000, recombinant enzyme, SDS-PAGE, x * 79920, amino acid sequence calculation) [Morimoto 2004]; 79920 Da (x * 77000, recombinant enzyme, SDS-PAGE, x * 79920, amino acid sequence calculation) [Morimoto 2004]
pH optimum in Clostridium thermoamylolyticum: 4.5 (recombinant enzyme) [Morimoto 2004]
pH range in Clostridium thermoamylolyticum: 3.9-9 (over 80% at pH 3.9 and pH 9.0) [Morimoto 2004]
Temperature optimum in Clostridium thermoamylolyticum: 65 °C [Morimoto 2004]
Thermal stability in Clostridium thermoamylolyticum: 65 °C (80% remaining activity) [Morimoto 2004]
Cloning in Clostridium thermoamylolyticum: DNA and amino acid sequence determination and analysis, constitutive overexpression of the His-tagged enzyme in Escherichia coli [Morimoto 2004]
Purification in Clostridium thermoamylolyticum: recombinant His-tagged enzyme 10fold from Escherichia coli by nickel affinity chromatography [Morimoto 2004]
Names used in Clostridium thermoamylolyticum: glucoamylase [Morimoto 2004]; the enzyme belongs to the glycoside hydrolase family 15 [Morimoto 2004]

Protein in Amorphotheca resinae: studied in [Manjunath 1983]; GAMP (Q03045) (i.e. Hormoconis resinae) [Roth 2018]
Reaction and mechanism in Amorphotheca resinae: (alpha-D-glucopyranosyl-(1-4))n-alpha-D-glucopyranose + H2O = (alpha-D-glucopyranosyl-(1-4))n-1-alpha-D-glucopyranose + beta-D-glucopyranose (the enzyme catalyses the cleavage of alpha-1,4- and alpha-1,6-glycosidic bonds. Glucoamylases use a classical acid/base Koshland-type inverting mechanism, releasing alpha-glucose from the nonreducing end of an alpha-glucan chain) [Roth 2018]
Inhibitors (-) in Amorphotheca resinae: acarbose (binding structure, overview. Found in the active sites of both independent monomers. In both monomers an acarbose molecule is fitted and refined, assuming full occupancy) [Roth 2018]; acarviosine (the inhibitor occupies the active-site pocket with the cyclohexitol moiety of acarviosine populating the -1 subsite) [Roth 2018]
Function in Amorphotheca resinae: evolution (the enzyme is a member of the glycoside hydrolase family 15 (GH15)) [Roth 2018]; the relative orientation between the carbohydrate-binding domain (CBM) and the catalytic domain is flexible, as the domains can adopt different orientations independently of ligand binding, suggesting a role as an anchor to increase the contact time and the relative concentration of substrate near the active site. The model of enzyme HrGA with two molecules in the asymmetric unit includes residues 29-616 and up to seven N-glycosylation sites and has acarbose bound in the active site. The C-terminal CBM adopts the well known beta-sandwich motif, which is a hallmark of carbohydrate-binding modules [Roth 2018]
Post-translational modification in Amorphotheca resinae: glycoprotein (the model of enzyme HrGA with two molecules in the asymmetric unit includes residues 29-616 and up to seven N-glycosylation sites and has acarbose bound in the active site. The full-length structure of HrGA shows extensive N-glycosylation, where the resolved sites are at Asn99, Asn200, Asn427, Asn500, Asn514, Asn528 and Asn587. Asn200 is the only site that shows branching of the glycosylation chain) [Roth 2018]
Subunits in Amorphotheca resinae: glucoamylases consist of a catalytic domain and a carbohydrate-binding domain (CBM), with the latter being important for the interaction with the polymeric substrate. The relative orientation between the carbohydrate-binding domain (CBM) and the catalytic domain is flexible, as the domains can adopt different orientations independently of ligand binding, suggesting a role as an anchor to increase the contact time and the relative concentration of substrate near the active site. The model of enzyme HrGA with two molecules in the asymmetric unit includes residues 29-616 and up to seven N-glycosylation sites and has acarbose bound in the active site. The C-terminal CBM adopts the well known beta-sandwich motif, which is a hallmark of carbohydrate-binding modules [Roth 2018]
Crystal structure in Amorphotheca resinae: purified recombinant enzyme, sitting drop vapour diffusion method, mixing of 150 nl of 37 mg/ml protein in 20 mM sodium acetate, pH 5.0, with 150 nl of reservoir solution containing 60% Tacsimate, pH 7.0, 20°C, X-ray diffraction structure determination and analysis at 3.6 A resolution, molecular replacement using the catalytic domain of Aspergillus awamori glucoamylase as a search model (PDB entry 1glm) [Roth 2018]
Cloning in Amorphotheca resinae: gene GAMP, recombinant expression of the enzyme in Aspergillus niger strain MBin118 [Roth 2018]
Purification in Amorphotheca resinae: recombinant enzyme from Aspergillus niger strain MBin118 by alpha-cyclodextrin affinity chromatography, elution with beta-cyclodextrin, followed by dialysis, to homogeneity [Roth 2018]
Names used in Amorphotheca resinae: GAMP [Roth 2018]; glucoamylase P [Roth 2018]; HrGA [Roth 2018]

Protein in Sclerotinia sclerotiorum: studied in [Martel 2002]
Natural substrates and products in Sclerotinia sclerotiorum: amylose + H2O -> beta-D-glucose + ? (13% of activity with starch) [Martel 2002]; glycogen + 3 H2O -> 4 beta-D-glucose (150% of activity with starch) [Martel 2002]; starch + H2O -> beta-D-glucose + ? [Martel 2002]
Substrates and products in Sclerotinia sclerotiorum: 4-nitrophenyl alpha-D-glucopyranoside + H2O -> 4-nitrophenol + D-glucose (12% of activity with starch) [Martel 2002]
Metals and ions in Sclerotinia sclerotiorum: Ca2+ (1 mM, 50% increase in activity) [Martel 2002]; Mn2+ (1 mM, 20% increase in activity) [Martel 2002]
KM in Sclerotinia sclerotiorum: for starch (1 mg/ml, 50°C, pH 4.0) [Martel 2002]
Post-translational modification in Sclerotinia sclerotiorum: glycoprotein [Martel 2002]
Subunits in Sclerotinia sclerotiorum: x * 72000, SDS-PAGE [Martel 2002]
Molecular weight in Sclerotinia sclerotiorum: 72000 Da (x * 72000, SDS-PAGE) [Martel 2002]
pH optimum in Sclerotinia sclerotiorum: 3.5-4 [Martel 2002]
Temperature optimum in Sclerotinia sclerotiorum: 50 °C [Martel 2002]
pI in Sclerotinia sclerotiorum: 6 (isoelectric focusing, probably 4 to 5 isoforms with pIs from 4.8 to 5.4) [Martel 2002]
Purification in Sclerotinia sclerotiorum: ammonium sulfate, G-25 Sephadex, Mono Q, Econo-Pac S, TSK 2000 Gel [Martel 2002]

Protein in Caldanaerobacter subterraneus subsp. tengcongensis: TTE1813 (Q8R917) [Li 2014]
Substrates and products in Caldanaerobacter subterraneus subsp. tengcongensis: starch + H2O -> beta-D-glucose + ? [Li 2014]
KM in Caldanaerobacter subterraneus subsp. tengcongensis: for starch (Km value of wild-type is 34.5 mg/ml, pH 4.6, 70°C, of mutant T47A 61.1 mg/ml, mutant W48A 52.9 mg/ml) [Li 2014]
Specific activity in Caldanaerobacter subterraneus subsp. tengcongensis: 3.6 µmol/min/mg (mutant I339A, pH 4.6, 70°C) [Li 2014]; 9 µmol/min/mg (mutant T47A/W48A, pH 4.6, 70°C) [Li 2014]; 18.4 µmol/min/mg (mutant T47A, pH 4.6, 70°C) [Li 2014]; 19.9 µmol/min/mg (mutant W48A, pH 4.6, 70°C) [Li 2014]; 36.6 µmol/min/mg (wild-type, pH 4.6, 70°C) [Li 2014]; 37.1 µmol/min/mg (beta domain plus catalytic domain independently expressed, pH 4.6, 70°C) [Li 2014]
Variants in Caldanaerobacter subterraneus subsp. tengcongensis: I339G (about 10% of wild-type specific activity) [Li 2014]; presence of the beta domain is essential for catalytic activity of the enzyme. The catalytic domain alone is not able to hydrolyze soluble starch while starch hydrolysis activity is restored in the catalytic domain in the presence of the beta domain. The catalytic domain displays lower thermostability compared with the intact wild-type and exhibits enhanced thermostability in the presence of the beta domain in vitro. Truncation of the wild-type enzyme or mutagenesis of the residues that participate in the interdomain interaction at its beta domain also lead to the reduced thermostability of the enzyme [Li 2014]; T47A (about 50% of wild-type specific activity) [Li 2014]; T47A/W48A (about 25% of wild-type specific activity) [Li 2014]; W48A (about 55% of wild-type specific activity) [Li 2014]

Protein in Aspergillus candidus: Link var. aureus, higher yielding mutant and parent strain [Kolhekar 1985]; studied in [Manjunath 1983]
Specific activity in Aspergillus candidus: 560 µmol/min/mg (parent strain) [Kolhekar 1985]; 1125 µmol/min/mg (mutant enzyme) [Kolhekar 1985]
Post-translational modification in Aspergillus candidus: glycoprotein (carbohydrate groups seem to play an important role in stabilizing the structure against inactivation by heat and storage) [Manjunath 1983]; glycoprotein (glucoamylase I and glucoamylase II contain 53.0 mol of carbohydrate per mol of enzyme) [Manjunath 1983]
Subunits in Aspergillus candidus: monomer (1 * 72000-74000, SDS-PAGE) [Kolhekar 1985]; x * 75000, glucoamylase I, SDS-PAGE [Manjunath 1983]; x * 60000, glucoamylase II, SDS-PAGE [Manjunath 1983]; monomer [Manjunath 1983]
Molecular weight in Aspergillus candidus: 72000-74000 Da (gel filtration) [Kolhekar 1985]; 60000 Da (x * 60000, glucoamylase II, SDS-PAGE) [Manjunath 1983]; 75000 Da (x * 75000, glucoamylase I, SDS-PAGE) [Manjunath 1983]

Protein in Penaeus japonicus: studied in [Chuang 1992]
Substrates and products in Penaeus japonicus: 4-methylumbelliferyl-alpha-D-glucoside + H2O -> ? [Chuang 1992]
KM in Penaeus japonicus: 0.125 mM for 4-methylumbelliferyl-alpha-D-glucoside [Chuang 1992]
Specific activity in Penaeus japonicus: 223.1 µmol/min/mg [Chuang 1992]
Source tissue in Penaeus japonicus: hepatopancreas [Chuang 1992]
Post-translational modification in Penaeus japonicus: glycoprotein (sialoglycoprotein) [Chuang 1992]; side-chain modification (the enzyme is phosphorylated) [Chuang 1992]
Subunits in Penaeus japonicus: monomer (1 * 105000, SDS-PAGE) [Chuang 1992]
Molecular weight in Penaeus japonicus: 105000 Da (gel filtration) [Chuang 1992]
pH optimum in Penaeus japonicus: 5 [Chuang 1992]
pH range in Penaeus japonicus: 4.5-6 (pH 4.5: about 40% of maximal activity, pH 6.0: about 75% of maximal activity) [Chuang 1992]
Thermal stability in Penaeus japonicus: 65 °C (10 min, 50% loss of activity) [Chuang 1992]

Protein in Rhizopus microsporus var. oligosporus: studied in [Norouzian 2005]
Reaction and mechanism in Rhizopus microsporus var. oligosporus: (alpha-D-glucopyranosyl-(1-4))n-alpha-D-glucopyranose + H2O = (alpha-D-glucopyranosyl-(1-4))n-1-alpha-D-glucopyranose + beta-D-glucopyranose (cleavage of alpha-1,4-linkages is preferred to cleavage of alpha-1,6-linkages) [Norouzian 2005]
Natural substrates and products in Rhizopus microsporus var. oligosporus: starch + H2O -> starch + beta-D-glucose (the enzyme is required for degradation of raw starch) [Norouzian 2005]
Substrates and products in Rhizopus microsporus var. oligosporus: starch + H2O -> starch + beta-D-glucose [Norouzian 2005]
Localisation in Rhizopus microsporus var. oligosporus: extracellular [Norouzian 2005]
Source tissue in Rhizopus microsporus var. oligosporus: culture conditions for enzyme production, overview [Norouzian 2005]
Post-translational modification in Rhizopus microsporus var. oligosporus: glycoprotein (O-glycosylation) [Norouzian 2005]
Subunits in Rhizopus microsporus var. oligosporus: the enzyme consists of a catalytic domain and a starch binding domain connected by an O-glycosylated peptide linker located at the N-terminus [Norouzian 2005]
Application in Rhizopus microsporus var. oligosporus: industry (the enzyme is useful in industrial applications) [Norouzian 2005]
Names used in Rhizopus microsporus var. oligosporus: GA [Norouzian 2005]; glucoamylase [Norouzian 2005]

Protein in Halolactibacillus sp. SK71: soil isolate [Yu 2014]
Substrates and products in Halolactibacillus sp. SK71: enzyme shows broad substrate specificity and raw starch hydrolyzing activity [Yu 2014]; starch + H2O -> D-glucose + ? (product: sole end-product) [Yu 2014]
Activators (+) in Halolactibacillus sp. SK71: NaCl (optimum concentration 7.5% NaCl, active at 0-20% NaCl) [Yu 2014]
Expression in Halolactibacillus sp. SK71: enzyme production is strongly influenced by the salinity of growth medium with maximum in the presence of 5% NaCl [Yu 2014]
Localisation in Halolactibacillus sp. SK71: extracellular [Yu 2014]
Molecular weight in Halolactibacillus sp. SK71: 78500 Da (SDS-PAGE) [Yu 2014]
pH optimum in Halolactibacillus sp. SK71: 8 [Yu 2014]
pH range in Halolactibacillus sp. SK71: 7-12 [Yu 2014]
Temperature optimum in Halolactibacillus sp. SK71: 70 °C [Yu 2014]
Application in Halolactibacillus sp. SK71: synthesis (enzyme may be used for raw corn starch hydrolysis and subsequent bioethanol production using Saccharomyces cerevisiae. The yield in terms of grams of ethanol produced per gram of sugar consumed is 0.365 g/g, with 71.6% of theoretical yield from raw corn starch) [Yu 2014]

Protein in Streptosporangium sp.: studied in [Stamford 2002]
Natural substrates and products in Streptosporangium sp.: starch + H2O -> beta-D-glucose + ? [Stamford 2002]
Specific activity in Streptosporangium sp.: 421 µmol/min/mg [Stamford 2002]
pH optimum in Streptosporangium sp.: 4.5 [Stamford 2002]
pH range in Streptosporangium sp.: 3.5-8 (approx. 10% of maximal activity at pH 3.5, approx. 30% of maximal activity at pH 8.0) [Stamford 2002]
Temperature optimum in Streptosporangium sp.: 70 °C [Stamford 2002]
Temperature range in Streptosporangium sp.: 30-100 °C (approx. 15% of maximal activity at 30°C, approx. 50% of maximal activity at 100%) [Stamford 2002]
Thermal stability in Streptosporangium sp.: 70 °C (no loss of activity after 30 min) [Stamford 2002]; 90 °C (50% loss of activity after 30 min) [Stamford 2002]
Purification in Streptosporangium sp.: ammonium sulfate fractionation, gel filtration [Stamford 2002]

Protein in Arachniotus sp.: studied in [Iqbal 2003]
Natural substrates and products in Arachniotus sp.: starch + H2O -> beta-D-glucose + ? [Iqbal 2003]
Specific activity in Arachniotus sp.: 690 µmol/min/mg [Iqbal 2003]
Thermal stability in Arachniotus sp.: 55 °C (no loss of activity after 5 min at pH 5.5) [Iqbal 2003]; 60 °C (approx. 5% loss of activity after 5 min at pH 5.5) [Iqbal 2003]; 65 °C (50% loss of activity after 5 min at pH 5.5) [Iqbal 2003]; 70 °C (approx. 90% loss of activity after 5 min at pH 5.5) [Iqbal 2003]; 75 °C (almost complete loss of activity after 5 min at pH 5.5) [Iqbal 2003]
Purification in Arachniotus sp.: ammonium sulfate, Q-Sepharose, Mono Q, gel filtration [Iqbal 2003]

Protein in Thermoactinomyces vulgaris R-47: studied in [Ichikawa 2005a, Ichikawa 2004, Ichikawa 2005b]
Substrates and products in Thermoactinomyces vulgaris R-47: maltooligosaccharides + H2O -> maltooligosaccharides + beta-D-glucose (high activity) [Ichikawa 2005a]; starch + H2O -> starch + beta-D-glucose (soluble starch, very low activity) [Ichikawa 2005a]; maltoheptaose + H2O -> maltohexaose + D-glucose [Ichikawa 2004]; maltopentaose + H2O -> maltotetraose + beta-D-glucose (preferred substrate) [Ichikawa 2004]; maltose + H2O -> beta-D-glucose + D-glucose [Ichikawa 2004]; maltotetraose + H2O -> maltotriose + beta-D-glucose (preferred substrate) [Ichikawa 2004]; no activity with pullulan, dextran, and isomaltose [Ichikawa 2004]; maltotetraose + H2O -> maltotriose + beta-D-glucose [Ichikawa 2005b]

Protein in Trichoderma harzianum: gla66 (Q599K8) (i.e. Hypocrea lixii, strain CECT 2413, gene gla66) [de Las Mercedes Dana 2005]
Localisation in Trichoderma harzianum: extracellular (the enzyme contains a signal peptide for secretion) [de Las Mercedes Dana 2005]
Source tissue in Trichoderma harzianum: expression analysis, expression of the enzyme is controlled by growth conditions on translational level [de Las Mercedes Dana 2005]
Subunits in Trichoderma harzianum: x * 66000, SDS-PAGE [de Las Mercedes Dana 2005]; the enzyme contains a signal peptide for secretion joined to the catalytic domain by a linker [de Las Mercedes Dana 2005]
Molecular weight in Trichoderma harzianum: 66000 Da (x * 66000, SDS-PAGE) [de Las Mercedes Dana 2005]
Cloning in Trichoderma harzianum: gene gla66, DNA and amino acid sequence determination and analysis, expression in Saccharomyces cerevisiae JDS+S, analysis of expression and translational control [de Las Mercedes Dana 2005]
Names used in Trichoderma harzianum: glucoamylase [de Las Mercedes Dana 2005]

Protein in Trichocladium griseum: studied in [Campos 1995]
Substrates and products in Trichocladium griseum: starch + H2O -> glucose + ? (soluble) [Campos 1995]
Specific activity in Trichocladium griseum: 145 µmol/min/mg [Campos 1995]
Post-translational modification in Trichocladium griseum: glycoprotein (contains 5% carbohydrate) [Campos 1995]
pH optimum in Trichocladium griseum: 6 [Campos 1995]
Temperature optimum in Trichocladium griseum: 60 °C [Campos 1995]
Thermal stability in Trichocladium griseum: 55 °C (pH 6.0, 2 h, stable) [Campos 1995]

Protein in Saccharomyces cerevisiae 1ab: 1ab [Kleinman 1988]
Substrates and products in Saccharomyces cerevisiae 1ab: amylopectin + H2O -> D-glucose + ? [Kleinman 1988]; dextrin + H2O -> ? [Kleinman 1988]; glycogen + H2O -> glucose + ? [Kleinman 1988]; maltose + H2O -> 2 glucose [Kleinman 1988]; no hydrolysis of alpha-1,6 linkages [Kleinman 1988]

Protein in Moesziomyces antarcticus CBS 6678: CBS 6678 [De Mot 1987]
Substrates and products in Moesziomyces antarcticus CBS 6678: amylopectin + H2O -> D-glucose + ? [De Mot 1987]; amylose + H2O -> glucose + ? (short-chain) [De Mot 1987]; glycogen + H2O -> glucose + ? [De Mot 1987]; maltose + H2O -> 2 glucose [De Mot 1987]; starch + H2O -> glucose + ? (soluble) [De Mot 1987]

Protein in Pseudozyma tsukubaensis CBS 6389: CBS 6389 [De Mot 1985]
Substrates and products in Pseudozyma tsukubaensis CBS 6389: amylopectin + H2O -> D-glucose + ? [De Mot 1985]; amylose + H2O -> glucose + ? [De Mot 1985]; dextrin + H2O -> ? [De Mot 1985]; glycogen + H2O -> glucose + ? [De Mot 1985]; maltose + H2O -> 2 glucose [De Mot 1985]

Protein in Paecilomyces variotii AHU 9417: AHU 9417 [Takeda 1985]
Substrates and products in Paecilomyces variotii AHU 9417: amylopectin + H2O -> D-glucose + ? [Takeda 1985]; amylose + H2O -> glucose + ? [Takeda 1985]; dextrin + H2O -> ? (beta-limit dextrin) [Takeda 1985]; glycogen + H2O -> glucose + ? [Takeda 1985]; starch + H2O -> glucose + ? (soluble; product: beta-glucose) [Takeda 1985]

Protein in Thermomyces lanuginosus ML-M: ML-M [Basaveswara Rao 1981]
Substrates and products in Thermomyces lanuginosus ML-M: amylopectin + H2O -> D-glucose + ? [Basaveswara Rao 1981]; dextrin + H2O -> ? [Basaveswara Rao 1981]; glycogen + H2O -> glucose + ? [Basaveswara Rao 1981]; no hydrolysis of alpha-1,6 linkages [Basaveswara Rao 1981]; starch + H2O -> glucose + ? (soluble) [Basaveswara Rao 1981]

Protein in Athelia rolfsii AHU 9627: AHU 9627 [Nagasaka 1998]
Substrates and products in Athelia rolfsii AHU 9627: amylopectin + H2O -> D-glucose + ? [Nagasaka 1998]; amylose + H2O -> glucose + ? [Nagasaka 1998]; glycogen + H2O -> glucose + ? [Nagasaka 1998]; starch + H2O -> glucose + ? (soluble) [Nagasaka 1998]; starch + H2O -> glucose + ? (raw starch and gelatinized starch) [Nagasaka 1998]

Protein in Termitomyces clypeatus: studied in [Ghosh 1997]
Substrates and products in Termitomyces clypeatus: maltose + H2O -> 2 glucose [Ghosh 1997]; panose + H2O -> ? [Ghosh 1997]; starch + H2O -> glucose + ? [Ghosh 1997]; xylan + H2O -> ? [Ghosh 1997]
Inhibitors (-) in Termitomyces clypeatus: N-bromosuccinimide [Ghosh 1997]

References:
[Kleinman 1988] Kleinman, M.J.; Wilkinson, A.E.; Wright, I.P.; Evans, I.H.; Bevan, E.A. Purification and properties of an extracellular glucoamylase from a diastatic strain of Saccharomyces cerevisiae (1988), Biochem. J., 249, 163-170.
[De Mot 1987] De Mot, R.; Verachtert, H. Purification and characterization of extracellular alpha-amylase and glucoamylase from the yeast Candida antarctica CBS 6678 (1987), Eur. J. Biochem., 164, 643-654.
[De Mot 1985] De Mot, R.; van Oudendijck, E.; Verachtert, H. Purification and characterization of an extracellular glucoamylase from the yeast Candida tsukubaensis CBS 6389 (1985), Antonie van Leeuwenhoek, 51, 275-287.
[Kolhekar 1985] Kolhekar, S.R.; Mahajan, P.B.; Ambedkar, S.S.; Borkar, P.S. Purification and characterization of glucoamylase from a higher yielding mutant of Aspergillus candidus Link var. aureus (1985), Appl. Microbiol. Biotechnol., 22, 181-186.
[Takeda 1985] Takeda, Y.; Matsui, H.; Tanida, M.; Takao, S.; Chiba, S. Purification and substrate specificity of glucoamylase of Paecilomyces varioti AHU 9417 (1985), Agric. Biol. Chem., 49, 1633-1641.
[Manjunath 1983] Manjunath, P.; Shenoy, B.C.; Raghavendra Roa, M.R. Fungal glucoamylases (1983), J. Appl. Biochem., 5, 235-260.
[Basaveswara Rao 1981] Basaveswara Rao, V.; Sastri, N.V.S.; Subba Rao, P.V. Purification and characterization of a thermostable glucoamylase from the thermophilic fungus Thermomyces lanuginosus (1981), Biochem. J., 193, 379-387.
[Nagasaka 1998] Nagasaka, Y.; Kurosawa, K.; Yokota, A.; Tomita, F. Purification and properties of the raw-starch-digesting glucoamylases from Corticium rolfsii (1998), Appl. Microbiol. Biotechnol., 50, 323-330.
[Campos 1995] Campos, L.; Felix, C.R. Purification and characterization of a glucoamylase from Humicola grisea (1995), Appl. Environ. Microbiol., 61, 2436-2438.
[Ghosh 1997] Ghosh, A.K.; Naskar, A.K.; Sengupta, S. Characterisation of a xylanolytic amyloglucosidase of Termitomyces clypeatus (1997), Biochim. Biophys. Acta, 1339, 289-296.
[Ali 1994] Ali, S.; Malek, S.; Hossain, Z. Purification and characterization of a thermostable glucoamylase from a Myrothecium isolate (1994), J. Appl. Bacteriol., 76, 210-215.
[Chuang 1992] Chuang, N.N.; Lin, K.S.; Yang, B.C. Purification and characterization of an alpha-glucosidase from the hepatopancreas of the shrimp Penaeus japonicus (crustacea: decapoda) (1992), Comp. Biochem. Physiol. B, 102, 273-277.
[Stamford 2002] Stamford, T.L.; Stamford, N.P.; Coelho, L.C.; Araujo, J.M. Production and characterization of a thermostable glucoamylase from Streptosporangium sp. endophyte of maize leaves (2002), Bioresour. Technol., 83, 105-109.
[Iqbal 2003] Iqbal, Z.; Rashid, M.H.; Jabbar, A.; Malana, M.A.; Khalid, A.M.; Rajoka, M.I. Kinetics of enhanced thermostability of an extracellular glucoamylase from Arachniotus sp (2003), Biotechnol. Lett., 25, 1667-1670.
[Martel 2002] Martel, M.B.; Herve du Penhoat, C.; Letoublon, R.; Fevre, M. Purification and characterization of a glucoamylase secreted by the plant pathogen Scierotinia sclerotiorum (2002), Can. J. Microbiol., 48, 212-218.
[Ichikawa 2005a] Ichikawa, K.; Tonozuka, T.; Mizuno, M.; Tanabe, Y.; Kamitori, S.; Nishikawa, A.; Sakano, Y. Crystallization and preliminary X-ray analysis of Thermoactinomyces vulgaris R-47 maltooligosaccharide-metabolizing enzyme homologous to glucoamylase (2005), Acta Crystallogr. Sect. F, 61, 302-304.
[Ichikawa 2004] Ichikawa, K.; Tonozuka, T.; Uotsu-Tomita, R.; Akeboshi, H.; Nishikawa, A.; Sakano, Y. Purification, characterization, and subsite affinities of Thermoactinomyces vulgaris R-47 maltooligosaccharide-metabolizing enzyme homologous to glucoamylases (2004), Biosci. Biotechnol. Biochem., 68, 413-420.
[Norouzian 2005] Norouzian, D.; Akbarzadeh, A.; Scharer, J.M.; Moo Young, M. Fungal glucoamylases (2005), Biotechnol. Adv., 24, 80-85.
[Morimoto 2004] Morimoto, N.; Hayase, T.; Isono, N.; Tochihara, T.; Watanabe, K.; Ito, H.; Matui, H. Cloning, sequencing and heterologous expression of the gene encoding glucoamylase from Clostridium thermoamylolyticum and biochemical characterization of the recombinant enzyme (2004), J. Appl. Glycosci., 51, 33-36.
[Ichikawa 2005b] Ichikawa, K.; Tonozuka, T.; Mizuno, M; Nishikawa, A.; Sakano, Y. Site-directed mutagenesis of tryptophan 622 of Thermoactinomyces vulgaris R-47 glucoamylase: pH optima and activities of five mutants (2005), J. Appl. Glycosci., 52, 277-279.
[de Las Mercedes Dana 2005] de Las Mercedes Dana, M.; Pintor-Toro, J.A. Post-transcriptional control of a glucoamylase gene from Trichoderma harzianum under stress conditions (2005), Mol. Microbiol., 57, 250-260.
[Li 2014] Li, Z.; Wei, P.; Cheng, H.; He, P.; Wang, Q.; Jiang, N. Functional role of beta domain in the Thermoanaerobacter tengcongensis glucoamylase (2014), Appl. Microbiol. Biotechnol., 98, 2091-2099.
[Yu 2014] Yu, H.Y.; Li, X. Characterization of an organic solvent-tolerant thermostable glucoamylase from a halophilic isolate, Halolactibacillus sp. SK71 and its application in raw starch hydrolysis for bioethanol production (2014), Biotechnol. Prog., 30, 1262-1268.
[Volkov 2015] Volkov, P.V.; Rozhkova, A.M.; Gusakov, A.V.; Zorov, I.N.; Sinitsyn, A.P. Glucoamylases from Penicillium verruculosum and Myceliophthora thermophila analysis of differences in activity against polymeric substrates based on 3D model structures of the intact enzymes (2015), Biochimie, 110, 45-51 .
[Roth 2018] Roth, C.; Moroz, O.V.; Ariza, A.; Skov, L.K.; Ayabe, K.; Davies, G.J.; Wilson, K.S. Structural insight into industrially relevant glucoamylases flexible positions of starch-binding domains (2018), Acta Crystallogr. Sect. D, 74, 463-470 .
[Carrasco 2017] Carrasco, M.; Alcaino, J.; Cifuentes, V.; Baeza, M. Purification and characterization of a novel cold adapted fungal glucoamylase (2017), Microb. Cell Fact., 16, 75 .